A human disease entry

Pathogens
  Treponema pallidum

Drugs
  Tetracycline hydrochloride
  Doxycycline
  Doxycycline hyclate
  Doxycycline calcium
  Minocycline hydrochloride
  Demeclocycline hydrochloride
  Erythromycin
  Erythromycin ethylsuccinate
  Erythromycin stearate
  Penicillin G potassium
  Penicillin G benzathine
  Penicillin G procaine
  Penicillin G sodium

The disease described above: Syphilis
KEGG disease H00354
Category: Bacterial infectious disease

Syphilis is one of the oldest recognized venereal infections caused by the spirochete Treponema pallidum subsp. pallidum. It is characterized by genital ulceration, skin rash, and development of serious systemic disease. Syphilis may also alter the course of HIV disease. Effective therapy is available but the incidence is increasing in many parts of the world.

Classification
  Human diseases in ICD-11 classification > 01 Certain infectious or parasitic diseases > Predominantly sexually transmitted infections > Syphilis > 1A60  Congenital syphilis
  Human diseases in ICD-11 classification > 01 Certain infectious or parasitic diseases > Predominantly sexually transmitted infections > Syphilis > 1A61  Early syphilis
  Human diseases in ICD-11 classification > 01 Certain infectious or parasitic diseases > Predominantly sexually transmitted infections > Syphilis > 1A62  Late syphilis
  Genome-based classification of infectious diseases > Bacterial infections > Infections caused by spirochaetes
  Infectious diseases by law in Japan [br08406.html]

Cross-references
  ICD-11: 1A60 1A61 1A62
  MeSH: D013587
  MedlinePlus: 001327

References
  Antal GM et al. The endemic treponematoses. Microbes Infect 4:83-94 (2002) doi:10.1016/S1286-4579(01)01513-1
  Ho EL and Lukehart SA. Syphilis: using modern approaches to understand an old disease. J Clin Invest 121:4584-92 (2011) doi:10.1172/JCI57173
  Daskalakis D. Syphilis: continuing public health and diagnostic challenges. Curr HIV/AIDS Rep 5:72-7 (2008) doi:10.1007/s11904-008-0012-6
